Organism: Homo sapiens
Source: HPA subcellular, reliability

Members (4516):
1. A1CF, AAAS, AAGAB, AAK1, AAMP, AANAT, AARS1, AATF, ABAT, ABCA1, ABCA2, ABCA3, ABCA4, ABCA7, ABCB1, ABCB6, ABCB8, ABCB9, ABCC1, ABCC3, ABCC4, ABCC6, ABCG2, ABHD11, ABHD14A, ABHD14B, ABHD5, ABI2, ABL1, ABRAXAS1, ABRAXAS2, ABTB1, ABTB2, ABTB3, ACAA1, ACAA2, ACACA, ACADM, ACADS, ACADSB, ACADVL, ACBD3, ACIN1, ACKR2, ACKR3, ACLY, ACO1, ACOT11, ACOT7, ACOT8
2. ACOX3, ACOXL, ACRV1, ACSBG2, ACSF3, ACSL5, ACSS3, ACTL7A, ACTL9, ACTR8, ADA, ADAM10, ADAM12, ADAM32, ADAMTS4, ADAMTS5, ADAMTS7, ADAMTS9, ADAP1, ADARB1, ADAT1, ADCY9, ADD3, ADGRA2, ADGRB2, ADH7, ADI1, ADIRF, ADK, ADORA1, ADRA1B, ADRA2B, ADRB2, ADRM1, AEBP1, AEN, AFAP1, AFAP1L2, AFF3, AFF4, AFTPH, AGAP2, AGBL2, AGFG1, AGK, AGL, AGO1, AGO2, AGO3, AGO4
3. AGPAT1, AGPAT5, AGR2, AGR3, AGTPBP1, AGTRAP, AGXT, AHCTF1, AHCY, AHCYL1, AHDC1, AHI1, AHR, AHRR, AHSA1, AIFM1, AIFM2, AIFM3, AIM2, AIP, AIRIM, AK3, AK4, AK5, AK6, AK7, AKAP1, AKAP10, AKAP13, AKAP17A, AKAP8, AKAP8L, AKIP1, AKIRIN2, AKNA, AKR1A1, AKR1B1, AKR1B10, AKR1B15, AKR7A2, AKR7A3, AKR7L, AKT1S1, ALAS1, ALDH1A3, ALDH1B1, ALDH1L1, ALDH1L2, ALDH3A1, ALDH4A1
4. ALDH5A1, ALDH7A1, ALK, ALKBH1, ALKBH3, ALKBH7, ALKBH8, ALMS1, ALOX12, ALOX12B, ALOX15B, ALOX5, ALPK1, ALX1, ALX4, AMACR, AMER1, AMER2, AMFR, AMMECR1, AMOT, AMPH, AMT, AMZ2, ANAPC16, ANAPC2, ANAPC7, ANK2, ANK3, ANKIB1, ANKLE1, ANKLE2, ANKRA2, ANKRD10, ANKRD12, ANKRD13A, ANKRD13B, ANKRD17, ANKRD27, ANKRD37, ANKRD45, ANKS1B, ANLN, ANO1, ANO10, ANO2, ANP32A, ANP32B, ANPEP, ANXA1
5. ANXA11, ANXA13, ANXA3, AOX1, AP1AR, AP1B1, AP1M2, AP1S1, AP1S2, AP1S3, AP2A2, AP2B1, AP2M1, AP4S1, AP5Z1, APAF1, APBA1, APBB1, APBB3, APC, APC2, APEX1, APEX2, APLF, APOB, APOBEC2, APOBEC3B, APOBEC3H, APOBR, APOH, APOL4, APOL6, APOLD1, APOO, APP, APPBP2, APPL1, APTX, AQP1, AQP10, AQP11, AQP3, AQP4, AR, ARAF, ARB2A, ARF6, ARFGAP1, ARFGAP2, ARFGAP3
6. ARFGEF2, ARFIP1, ARFRP1, ARG2, ARHGAP1, ARHGAP15, ARHGAP17, ARHGAP18, ARHGAP22, ARHGAP30, ARHGAP4, ARHGAP45, ARHGAP5, ARHGAP6, ARHGDIA, ARHGDIB, ARHGEF11, ARHGEF15, ARHGEF18, ARHGEF26, ARHGEF5, ARHGEF9, ARID1B, ARID2, ARID3A, ARID3B, ARID4A, ARID4B, ARID5A, ARIH1, ARL1, ARL13B, ARL14EP, ARL17A, ARL2BP, ARL3, ARL4C, ARL6, ARL6IP1, ARMC12, ARMC7, ARMC8, ARMCX1, ARMCX6, ARNT, ARNT2, ARPC1B, ARPC2, ARRB1, ARRB2
7. ARRDC4, ARSL, ASAP2, ASAP3, ASCC3, ASF1B, ASGR1, ASGR2, ASH1L, ASH2L, ASIC1, ASNS, ASPA, ASPSCR1, ASS1, ATAD2B, ATAD3B, ATAT1, ATE1, ATF3, ATF4, ATF5, ATF6B, ATG16L1, ATG2B, ATG3, ATG4D, ATG9A, ATL2, ATM, ATMIN, ATOH7, ATOH8, ATP10D, ATP11A, ATP1B3, ATP2B1, ATP2B4, ATP2C1, ATP5F1A, ATP5F1D, ATP5ME, ATP5MF, ATP5MG, ATP5MJ, ATP5MK, ATP5PB, ATP5PD, ATP5PF, ATP6V0A2
8. ATP6V1A, ATP6V1B2, ATP6V1H, ATP7A, ATP7B, ATP8A2, ATP8B1, ATP8B2, ATR, ATRIP, ATRX, ATXN1, ATXN1L, ATXN7, AUNIP, AURKA, AURKAIP1, AURKB, AXIN1, AXL, B4GALNT3, B4GALT2, B4GALT3, B4GALT4, BAALC, BAAT, BABAM2, BACE1, BACH2, BAG1, BAG3, BAG6, BAHD1, BANF1, BANP, BAP1, BARD1, BARX2, BASP1, BATF3, BAZ1B, BBS5, BBS9, BBX, BCAR1, BCAS2, BCDIN3D, BCKDHB, BCKDK, BCL10
9. BCL11A, BCL2L11, BCL2L14, BCL3, BCL6, BCL9L, BDH2, BDKRB2, BECN1, BET1L, BEX3, BEX4, BFSP1, BHLHE40, BHLHE41, BICD2, BID, BIN1, BIRC2, BIRC3, BIRC5, BIRC6, BIVM, BLM, BLMH, BLNK, BLOC1S5, BLVRA, BLVRB, BLZF1, BMAL1, BMAL2, BMP2K, BMPR2, BMX, BNC2, BNIP1, BNIP2, BNIP3L, BOC, BOLA3, BPNT2, BRAF, BRAP, BRAT1, BRCA1, BRCA2, BRCC3, BRD1, BRD3
10. BRD8, BRF2, BRIP1, BRMS1L, BRSK1, BSDC1, BST2, BTAF1, BTBD1, BTBD10, BTBD3, BTBD8, BTF3, BTK, BUB1, BUB1B, BUD23, BUD31, C10orf90, C11orf91, C12orf54, C14orf119, C17orf50, C19orf12, C1D, C1orf198, C1orf43, C2CD2L, C2CD3, C2CD4A, C2CD5, C2orf49, C4orf46, C5orf24, C7orf25, C8A, C9orf72, CA5B, CA9, CABIN1, CABLES1, CABYR, CACTIN, CAD, CADM1, CALB2, CALCOCO1, CALCOCO2, CALCRL, CALM1
11. CALR, CAMK4, CAMKK2, CAMKMT, CAMSAP1, CAMSAP2, CAMTA2, CAND1, CANT1, CAPG, CAPN1, CAPN2, CAPRIN2, CAPS, CARD14, CARD19, CARD8, CARMIL1, CASC3, CASK, CASKIN2, CASP1, CASP14, CASP6, CASZ1, CATSPER1, CATSPERE, CAV1, CAVIN1, CAVIN4, CBL, CBLB, CBLL1, CBR3, CBX1, CBX2, CBX3, CBX6, CBX7, CBY1, CC2D1A, CC2D1B, CCAR1, CCDC106, CCDC110, CCDC12, CCDC13, CCDC134, CCDC137, CCDC170
12. CCDC32, CCDC50, CCDC51, CCDC6, CCDC66, CCDC88A, CCDC88B, CCDC97, CCHCR1, CCIN, CCN6, CCNB3, CCND1, CCND3, CCNDBP1, CCNE1, CCNF, CCNG1, CCNH, CCNL1, CCNL2, CCNO, CCNT1, CCNY, CCNYL1, CCP110, CCR10, CCR2, CCR4, CCT2, CCT4, CD109, CD163, CD1D, CD1E, CD2, CD200R1, CD226, CD28, CD2AP, CD33, CD38, CD3E, CD3G, CD4, CD44, CD47, CD63, CD68, CD74
13. CD79B, CD86, CD8A, CD8B, CD9, CDC14B, CDC25C, CDC34, CDC37, CDC37L1, CDC40, CDC42, CDC42BPG, CDC42EP1, CDC42EP2, CDC42EP3, CDC42EP4, CDC42SE1, CDC45, CDC5L, CDC7, CDC73, CDCA2, CDCA4, CDCA7, CDCA7L, CDCA8, CDH1, CDH13, CDH15, CDH17, CDH2, CDH26, CDH3, CDH4, CDH5, CDH6, CDIP1, CDK1, CDK11A, CDK13, CDK14, CDK16, CDK19, CDK20, CDK2AP1, CDK4, CDK5, CDK5R1, CDK5RAP1
14. CDK5RAP2, CDK5RAP3, CDK6, CDK7, CDKL5, CDKN1A, CDKN1B, CDKN2A, CDKN2B, CDKN2D, CDT1, CDYL, CEACAM5, CEACAM7, CEBPE, CEBPG, CEBPZ, CELF2, CELF4, CEMIP, CEMIP2, CENPA, CENPC, CENPE, CENPF, CENPH, CENPI, CENPN, CENPO, CENPP, CENPQ, CENPT, CENPU, CENPW, CEP128, CEP131, CEP152, CEP170, CEP19, CEP20, CEP350, CEP43, CEP57, CEP63, CEP72, CEP89, CERS2, CERS3, CERS4, CES1
15. CETN1, CETN2, CETN3, CFAP20, CFAP221, CFAP251, CFAP298, CFAP410, CFAP57, CFAP58, CFLAR, CGAS, CGN, CGNL1, CGRRF1, CHAF1A, CHAF1B, CHCHD1, CHCHD10, CHCHD2, CHCHD3, CHCHD4, CHCHD6, CHD3, CHD5, CHD6, CHD7, CHD9, CHEK1, CHEK2, CHGA, CHML, CHMP1A, CHMP5, CHMP7, CHP2, CHPF, CHPT1, CHRM3, CHRNA1, CHRNA2, CHRND, CHST2, CHTF18, CHTOP, CHUK, CIAO2B, CIAPIN1, CIB1, CIBAR1
16. CIC, CIITA, CIPC, CIR1, CIRBP, CISD1, CISD2, CITED1, CITED2, CKAP2, CKAP2L, CKAP4, CKB, CLASP2, CLASRP, CLCA2, CLCC1, CLCN3, CLCN4, CLCN5, CLDN19, CLDN2, CLDN3, CLDN4, CLDN9, CLEC14A, CLEC5A, CLGN, CLIC1, CLIC2, CLIC3, CLIC4, CLIC5, CLINT1, CLK1, CLK3, CLNS1A, CLOCK, CLP1, CLPP, CLPTM1L, CLPX, CLTA, CLTB, CLU, CLUAP1, CMA1, CMC2, CMC4, CMIP
17. CMKLR2, CMPK1, CMPK2, CNEP1R1, CNKSR3, CNOT6L, CNOT7, CNPY2, CNR1, CNST, CNTNAP5, CNTRL, CNTROB, COA1, COA5, COA6, COASY, COCH, COG3, COG7, COG8, COIL, COL11A1, COL17A1, COL1A2, COL21A1, COMMD1, COMMD10, COMMD4, COMMD5, COMMD8, COMMD9, COPG1, COPRS, COPS2, COPS3, COPS4, COPS6, COPS7A, COPS7B, COPS8, COQ4, COQ8A, CORO1B, COTL1, COX10, COX14, COX15, COX16, COX17
18. COX19, COX4I1, COX6A1, COX6B1, CPAP, CPEB1, CPNE1, CPNE3, CPOX, CPPED1, CPQ, CPS1, CPSF1, CPSF4, CPSF7, CPT1A, CPTP, CR1, CRABP2, CRB3, CREB3L2, CREBRF, CREM, CRHR2, CRMP1, CROCC, CRTC1, CRX, CRY1, CRY2, CRYM, CRYZ, CSDE1, CSF1, CSF1R, CSNK1A1, CSNK1D, CSNK1G1, CSNK2A1, CSNK2B, CSPP1, CSRNP1, CST3, CSTB, CTC1, CTCF, CTDSP1, CTIF, CTNNA1, CTNNBL1
19. CTNS, CTSB, CTSC, CTSF, CTSH, CTSK, CTSZ, CTTN, CTU1, CUEDC2, CUSTOS, CUX1, CWC15, CWC22, CX3CL1, CX3CR1, CXADR, CXCR2, CXXC5, CYB5R2, CYB5R3, CYBRD1, CYCS, CYGB, CYLC1, CYLC2, CYLD, CYP2S1, CYP4B1, CYTH2, CYTH3, CYTH4, CYTIP, D2HGDH, DAAM2, DACH1, DACT1, DAG1, DAGLB, DAPK2, DAPK3, DARS2, DAZAP1, DAZAP2, DBF4, DBF4B, DBH, DBN1, DBNL, DBT
20. DCAF1, DCAF13, DCAF17, DCAF6, DCAF7, DCAF8, DCDC2C, DCK, DCLRE1A, DCLRE1B, DCLRE1C, DCP1A, DCP1B, DCPS, DCT, DCTN1, DCTN2, DCTN3, DCTPP1, DCUN1D3, DCUN1D4, DDAH2, DDB2, DDHD2, DDIT3, DDIT4, DDN, DDOST, DDR1, DDRGK1, DDX1, DDX17, DDX23, DDX28, DDX31, DDX41, DDX46, DDX47, DDX5, DDX52, DDX53, DDX56, DDX6, DDX60, DEAF1, DECR1, DEGS1, DEK, DENND1B, DENND4C
21. DENND6A, DEPDC1, DEPP1, DERA, DERL1, DERL2, DES, DFFA, DFFB, DGCR8, DGKD, DGKH, DGKZ, DGLUCY, DHCR7, DHFR2, DHRS2, DHTKD1, DHX16, DHX30, DHX36, DHX38, DHX8, DIABLO, DIAPH2, DIAPH3, DICER1, DIMT1, DIO3, DIS3, DISC1, DIXDC1, DKC1, DKK2, DKK3, DLAT, DLC1, DLEC1, DLG5, DLGAP5, DLST, DLX1, DLX4, DMAP1, DMGDH, DMTF1, DNA2, DNAAF4, DNAAF5, DNAH10
22. DNAH14, DNAH17, DNAH7, DNAH9, DNAJA1, DNAJA3, DNAJB1, DNAJB11, DNAJB12, DNAJB6, DNAJC11, DNAJC13, DNAJC2, DNAJC21, DNAJC5, DNAJC7, DNAJC9, DNALI1, DNASE1, DND1, DNHD1, DNLZ, DNM1L, DNM2, DNMT1, DNMT3A, DNMT3B, DNPEP, DNTT, DNTTIP1, DNTTIP2, DOCK10, DOCK6, DOCK8, DOK1, DOK3, DOLK, DPF2, DPH3, DPP3, DPP7, DPP8, DPP9, DPY30, DPYSL2, DR1, DRG1, DRG2, DROSHA, DSC2
23. DSG2, DSN1, DSP, DTL, DTX1, DTX2, DTX3L, DUSP10, DUSP11, DUSP12, DUSP16, DUSP18, DUSP2, DUSP23, DUSP26, DUSP3, DUSP4, DUT, DYM, DYNC2I1, DYNC2I2, DYNC2LI1, DYNLT4, DYRK1B, DYRK2, DYRK3, DZIP1, E2F1, E2F3, E2F4, E2F5, E2F6, E2F7, E2F8, E4F1, EAPP, EBP, EBPL, ECD, ECH1, ECPAS, ECSCR, ECSIT, EDA, EDC3, EDF1, EDNRB, EEA1, EED, EEF1A1
24. EEF1AKMT2, EEF1D, EEF1E1, EFCAB6, EFEMP1, EFHD1, EFNB1, EFNB2, EFR3A, EFR3B, EGFR, EGLN1, EGLN2, EGLN3, EGR2, EHD2, EHD3, EHF, EHMT1, EHMT2, EI24, EID1, EID2, EID3, EIF2AK1, EIF2B3, EIF2D, EIF3B, EIF3C, EIF3D, EIF3E, EIF3K, EIF4A3, EIF4E, EIF4EBP1, EIF5, EIF5A, EIF5A2, EIF6, EIPR1, ELAC1, ELAC2, ELANE, ELAPOR1, ELAVL1, ELF1, ELF2, ELF4, ELK3, ELK4
25. ELL, ELL2, ELL3, ELMO2, ELOVL1, ELP1, ELP2, ELP4, ELP5, EMC8, EMG1, EML4, EMSY, EMX1, EN2, ENG, ENKD1, ENKUR, ENOX1, ENTPD6, ENTREP3, EP400, EPAS1, EPB41, EPB41L1, EPB41L3, EPC1, EPCAM, EPHA2, EPHA3, EPHB1, EPHB2, EPM2A, EPN2, EPN3, EPOP, EPOR, EPRS1, EPS8L1, EPS8L2, ERBB3, ERBIN, ERCC1, ERCC2, ERCC3, ERCC4, ERCC5, ERCC6, ERF, ERG
26. ERGIC2, ERLIN1, ERLIN2, ESCO2, ESPL1, ESR2, ESRRA, ESRRB, ESX1, ESYT1, ETAA1, ETFDH, ETS1, ETV4, ETV7, EVA1A, EVI2A, EVPL, EWSR1, EXO5, EXOG, EXOSC10, EXOSC2, EXOSC3, EXOSC4, EXOSC7, EXT2, EYA1, EYA2, EYA3, EZH1, EZH2, EZR, F11R, F2RL3, FAAP100, FAAP20, FAAP24, FABP5, FADD, FAM107A, FAM107B, FAM110B, FAM161A, FAM162A, FAM169A, FAM184A, FAM20B, FAM20C, FAM32A
27. FAM83D, FAM83G, FAM98B, FANCA, FANCC, FANCD2, FANCE, FANCF, FANCG, FANCM, FANK1, FAR1, FARSB, FAS, FASTK, FASTKD1, FASTKD2, FASTKD3, FBF1, FBL, FBLL1, FBLN2, FBXL17, FBXL20, FBXL4, FBXO11, FBXO28, FBXO5, FBXO7, FBXW7, FBXW8, FCAR, FCGR2A, FCRLB, FDFT1, FEM1A, FEM1B, FEN1, FER, FERMT2, FEV, FEZF1, FFAR1, FFAR4, FGD5, FGF1, FGF13, FGF2, FGFR3, FGFRL1
28. FH, FHOD1, FIBP, FIG4, FIRRM, FIS1, FKBP3, FKBP4, FKBP6, FKBP8, FLCN, FLI1, FLNA, FLNB, FLOT2, FLT1, FMN1, FMN2, FMNL3, FMO5, FNBP1, FNBP1L, FNIP2, FOCAD, FOS, FOSB, FOSL1, FOXA1, FOXA2, FOXC1, FOXC2, FOXF2, FOXI1, FOXJ2, FOXK1, FOXK2, FOXL2, FOXM1, FOXN2, FOXO1, FOXO4, FOXP1, FOXP3, FOXR2, FOXRED1, FRK, FSBP, FSD1, FSTL3, FTO
29. FTSJ1, FUCA1, FURIN, FUS, FUT6, FUT7, FXN, FXR2, FYN, FYTTD1, FZD1, FZD4, FZD6, FZR1, G6PC3, GAB2, GABARAP, GABARAPL1, GABPB1, GABPB2, GABRA1, GABRA5, GABRG1, GADD45A, GADD45GIP1, GAK, GALNT2, GALNT3, GALR1, GAN, GANAB, GAPT, GAPVD1, GARS1, GAS8, GASK1A, GATA1, GATA2, GATA3, GATA4, GATA6, GATB, GATD1, GATM, GBF1, GBP4, GCA, GCAT, GCC1, GCDH
30. GCFC2, GCH1, GCHFR, GCK, GCNA, GCNT1, GCNT4, GDAP1, GDF6, GDI1, GEMIN2, GEMIN4, GEMIN6, GEMIN7, GEMIN8, GFAP, GFOD2, GFRA3, GGA1, GGA3, GGH, GGPS1, GHITM, GHR, GID8, GIMAP1, GIMAP2, GIMAP7, GIT1, GJA1, GJB3, GJB4, GJB6, GJC1, GJC2, GLB1, GLDC, GLDN, GLE1, GLG1, GLI2, GLIS1, GLO1, GLP2R, GLRX, GLRX2, GLRX5, GLS, GLTP, GLTPD2
31. GLUD1, GLYCTK, GLYR1, GMNN, GNA12, GNA13, GNAI1, GNAI2, GNAI3, GNB2, GNE, GNL1, GNL2, GNL3L, GNMT, GNPTAB, GOLGA3, GOLGA4, GOLGA5, GOLPH3, GOLPH3L, GOLT1B, GON7, GOPC, GORAB, GORASP1, GOSR2, GP6, GPATCH11, GPATCH2, GPATCH3, GPC1, GPC3, GPD2, GPN1, GPR148, GPR156, GPR160, GPR183, GPR20, GPR50, GPRASP1, GPRASP3, GPRC5B, GPRC5C, GPRIN1, GPS2, GPSM1, GPSM2, GPX1
32. GPX2, GRAMD1A, GRAMD1B, GRAP2, GRB10, GRB2, GRB7, GRHL1, GRHL2, GRHL3, GRIK1, GRIK5, GRK5, GRPEL1, GRPR, GSC, GSDMA, GSDMD, GSDME, GSK3B, GSN, GSR, GSS, GSTA1, GSTA2, GSTA3, GSTCD, GSTK1, GSTM1, GSTM2, GSTM3, GSTM5, GSTP1, GSTT2B, GTF2A1, GTF2A1L, GTF2B, GTF2F1, GTF2F2, GTF2H1, GTF2H2, GTF2H3, GTF2H4, GTF2IRD1, GTF2IRD2, GTF2IRD2B, GTF3A, GTF3C2, GTF3C3, GTF3C4
33. GTF3C6, GTPBP3, GTPBP4, GUCY1A1, GUSB, GYPC, GZF1, H1-0, H1-1, H1-10, H1-2, H1-4, H1-5, H2AC1, H2AC12, H2AC14, H2AC15, H2AC18, H2AC20, H2AC21, H2AC25, H2AC4, H2AC6, H2AC7, H2AX, H2AZ1, H3-3A, H3-4, H3-5, H3C11, H3C15, H3Y1, H3Y2, H4C4, HABP4, HACE1, HACL1, HADH, HADHB, HAO1, HAP1, HAS1, HASPIN, HAT1, HAUS1, HAX1, HBP1, HCAR2, HCFC1, HCFC2
34. HCK, HCLS1, HCRTR2, HDAC10, HDAC2, HDAC3, HDAC4, HDAC5, HDAC6, HDGFL2, HDGFL3, HDLBP, HEATR5B, HELB, HEPACAM2, HERC2, HERC3, HERC4, HES1, HEXA, HEXIM2, HFE, HFM1, HGH1, HGS, HIC2, HID1, HIF1AN, HIF3A, HIGD1A, HIGD2A, HIGD2B, HILPDA, HINT1, HIP1, HIP1R, HIPK1, HIPK2, HIPK3, HIRA, HIRIP3, HIVEP1, HIVEP2, HK2, HLA-A, HLA-DMA, HLA-DMB, HLA-DPA1, HLA-DQB1, HLA-E
35. HM13, HMBOX1, HMGA1, HMGA2, HMGB1, HMGB2, HMGB3, HMGCS1, HMGN1, HMGN2, HMGN3, HMGN5, HNF1A, HNF1B, HNF4A, HNRNPA1L3, HNRNPH3, HNRNPU, HOMER2, HOMER3, HOMEZ, HOOK2, HOOK3, HORMAD2, HOXA10, HOXA11, HOXA13, HOXA3, HOXA4, HOXA6, HOXA7, HOXB2, HOXB3, HOXB4, HOXB5, HOXB6, HOXB7, HOXB8, HOXB9, HOXC10, HOXC11, HOXC4, HOXC5, HOXC6, HOXD11, HOXD3, HOXD4, HOXD9, HP1BP3, HPDL
36. HPGD, HPRT1, HPS5, HPS6, HPSE, HR, HRAS, HRC, HRH1, HSBP1, HSCB, HSD11B1L, HSD11B2, HSD17B1, HSD17B11, HSDL1, HSF1, HSF2, HSF2BP, HSF4, HSFY2, HSP90AB1, HSPA1B, HSPA8, HSPA9, HSPB3, HSPB6, HSPB8, HSPB9, HTATIP2, HTD2, HTR2B, HTRA1, HTRA2, HTT, HUS1, HUWE1, HYCC1, HYCC2, HYPK, IBA57, IBTK, ICA1, ICE1, ICE2, ID3, ID4, IDH2, IDI2, IDUA
37. IER3IP1, IFI16, IFI30, IFI35, IFI6, IFIT3, IFIT5, IFITM5, IFNGR1, IFT122, IFT140, IFT43, IFT74, IFT88, IGF2BP1, IGF2BP3, IGF2R, IGHMBP2, IGSF8, IKBKB, IKBKE, IKZF1, IKZF3, IKZF4, IKZF5, IL10RA, IL15, IL15RA, IL17RD, IL1A, IL1RL1, IL2RG, IL33, IL36G, IL37, IL4I1, IL4R, IL6ST, IL7R, ILF2, ILK, ILRUN, IMP3, IMPDH1, IMPDH2, IMUP, INAVA, INCENP, ING2, ING4
38. INHBE, INIP, INKA2, INO80B, INO80C, INO80E, INPP4A, INPP5B, INPP5D, INPP5F, INPPL1, INTS11, INTS13, INTS4, INTS5, INTS6, INTS7, IP6K1, IP6K2, IPMK, IPO11, IPO5, IPO7, IPO9, IQGAP1, IQSEC1, IQSEC3, IRAK1, IRAK4, IRF2BP1, IRF3, IRF4, IRF6, IRF7, IRF9, IRS2, ISCU, IST1, ISX, ITFG2, ITGA3, ITGAX, ITGB1, ITGB1BP1, ITGB2, ITGB3, ITGB3BP, ITGB4, ITK, ITPA
39. ITPKC, ITPRID2, ITSN1, IVD, IVL, IVNS1ABP, IYD, JADE1, JAG2, JAK2, JAKMIP2, JAM2, JAML, JARID2, JAZF1, JMJD1C, JMJD6, JPT1, JPT2, JUNB, JUP, KANK1, KANSL1, KANSL2, KANSL3, KARS1, KAT5, KAT6A, KAT7, KAT8, KATNA1, KATNAL1, KATNAL2, KATNB1, KATNBL1, KAZN, KCNE3, KCNG4, KCNH8, KCNS3, KCNT1, KCNV1, KCTD10, KCTD13, KDELR1, KDELR3, KDM1A, KDM2A, KDM2B, KDM3A
40. KDM4A, KDM4B, KDM5A, KDM5B, KEAP1, KHDC4, KHDRBS3, KIAA0319L, KIAA0753, KIAA1671, KIF11, KIF14, KIF18A, KIF18B, KIF20B, KIF22, KIF23, KIF5B, KIF7, KIN, KIRREL2, KISS1R, KIT, KLC2, KLF1, KLF11, KLF15, KLF16, KLF4, KLF5, KLF6, KLF7, KLF8, KLF9, KLHDC1, KLHDC2, KLHL12, KLHL14, KLHL20, KLHL21, KLHL22, KLHL4, KLHL41, KLK6, KLK7, KLLN, KLRK1, KMT2A, KMT2C, KMT2E
41. KMT5A, KNL1, KNTC1, KPNA2, KPNA3, KPNA5, KRT15, KRT18, KRT19, KRT20, KRT4, KRT7, KRT8, KSR1, KYAT1, KYNU, L3MBTL1, L3MBTL3, LACTB, LACTB2, LAGE3, LAIR1, LAMP2, LAMTOR1, LAMTOR4, LAMTOR5, LANCL2, LARP1, LARP7, LASP1, LAT, LAT2, LBR, LCA5, LCLAT1, LCN2, LCP1, LCP2, LDB2, LDHA, LDHB, LDHC, LDLRAD4, LDOC1, LECT2, LEMD2, LEMD3, LETM1, LETMD1, LGALS1
42. LGALS13, LGALS14, LGALS3, LGALS9, LHCGR, LHPP, LHX1, LIF, LIG1, LIG3, LIG4, LIMCH1, LIMD1, LIMD2, LIMK1, LIMK2, LIMS2, LIN28A, LIN28B, LIN37, LIN9, LINGO1, LIPA, LIPE, LIPI, LITAF, LLGL2, LMAN1, LMAN2, LMBRD1, LMCD1, LMLN, LMNA, LMNB1, LMNB2, LMO4, LMO7, LNPK, LNX1, LPAR3, LPAR4, LPAR6, LPCAT1, LPCAT2, LPIN3, LPP, LPXN, LRBA, LRFN2, LRIF1
43. LRMDA, LRP1, LRPPRC, LRRC1, LRRC26, LRRC45, LRRC7, LRRCC1, LRRFIP1, LRRK1, LRWD1, LSG1, LSM10, LSM11, LSM14A, LSMEM1, LST1, LTA4H, LTB4R2, LTBR, LURAP1, LUZP1, LYN, LYPLAL1, LYRM1, LYRM4, LYST, LZTFL1, MACF1, MACROD1, MACROD2, MACROH2A1, MACROH2A2, MAD1L1, MAD2L1BP, MAD2L2, MADD, MAF1, MAGEA1, MAGEA10, MAGEA11, MAGEC2, MAGEH1, MAGI1, MAGI3, MAGOH, MAIP1, MAML1, MAML2, MAML3
44. MAMLD1, MAN1A1, MAN2A1, MANEA, MANF, MAOA, MAP1B, MAP1LC3C, MAP1S, MAP2K1, MAP2K2, MAP2K6, MAP3K11, MAP3K14, MAP3K2, MAP3K20, MAP3K5, MAP3K7, MAP3K8, MAP4K5, MAP7, MAPK1, MAPK10, MAPK14, MAPK6, MAPK7, MAPK8, MAPKAPK2, MAPKAPK3, MAPKAPK5, MAPKBP1, MAPRE1, MAPT, MARCHF1, MARCHF2, MARCHF3, MARCHF5, MARCHF6, MARCKSL1, MARK2, MARK4, MARS1, MARVELD2, MAS1L, MASP2, MAST1, MAU2, MAX, MBD2, MBD3
45. MBD4, MBD5, MBIP, MBNL2, MBNL3, MBOAT4, MC5R, MCAM, MCAT, MCC, MCEMP1, MCF2, MCIDAS, MCM10, MCM2, MCM3AP, MCM6, MCM8, MCMBP, MCOLN1, MCRS1, MCTS1, MCU, MCUB, MDC1, MDFIC, MDGA1, MDH1, MDM2, MDM4, ME2, MEAK7, MECOM, MECR, MED1, MED13, MED14, MED15, MED25, MED27, MED28, MED29, MED4, MED7, MEF2A, MEF2C, MEGF10, MEIS1, MEN1, MERTK
46. MESD, MESP1, METAP2, METTL1, METTL14, METTL16, METTL22, METTL3, METTL5, MEX3A, MFAP1, MFAP3L, MFF, MFN1, MFN2, MFSD8, MGARP, MGAT2, MGME1, MGRN1, MIA2, MICAL3, MICALL1, MICOS10, MICOS13, MICU1, MIEN1, MIF4GD, MIGA1, MINDY3, MINDY4, MIPOL1, MITD1, MKI67, MKKS, MKNK1, MKNK2, MLC1, MLKL, MLLT1, MLLT10, MLLT11, MLLT3, MLX, MLXIPL, MMAA, MMACHC, MMP25, MMP3, MMS22L

Category: Supported (part 1 of 2)